Several signaling pathways are closely related to NEDD8
Targeting neddylation as a novel approach to lung cancer treatment (Review). Zhaochun Tian, et al. Int J Oncol. 2023 May;62(5). PMC10147314, F3

Several signaling pathways are closely related to NEDD8. L11 is modified by NEDD8 and remains in the nucleolus; in contrast, unmodified L11 enters the nucleoplasm to bind to MDM2, thereby promoting the transcriptional activation of p53. IκB, the inhibitor of NF-κB, is recognized by NEDD8-modified SCF after phosphorylation, thereby degrading it and activating the NF-κB signaling pathway. In the PI3K/AKT/mTOR signaling pathway, PTEN is modified by NEDD8 and moves into the nucleus, promoting the phosphorylation of PIP2 and activating downstream pathways. NEDD8, neural precursor cell expressed developmentally downregulated 8; PTEN, phosphatase and tensin homolog; CSN, constitutive photomorphogenesis signalosome; MDM2, murine double minute 2; SCF, Skp1-CUL1-F-box protein; PI3K, phosphatidylinositol-3-kinase; AKT, protein kinase B; mTOR, mammalian target of rapamycin; PDK1, phosphoinositide-dependent kinase 1; RBX, ring-box; NEDP1, NEDD8 protease 1.

Candidate Homo sapiens genes, from OCR of the figure and alias matching: MDM2, PTEN, MTOR, PPIB
